MNXR198336: 4-nitrocatechol 4-monooxygenase

Reaction: nitrite (MNXM107) + 2-hydroxy-1,4-benzoquinone (MNXM1364738) + NADP(+) (MNXM5) + H2O (WATER) = 4-nitrocatechol (MNXM1982) + O2 (MNXM735438) + NADPH (MNXM738702)
Mass and charge balanced.
Compounds:
- nitrite (MNXM107; chebi:16301), NO2, charge -1, SMILES O=N[O-]
- 2-hydroxy-1,4-benzoquinone (MNXM1364738; chebi:58474), C6H3O3, charge -1, SMILES O=C1C=CC(=O)C([O-])=C1
- NADP(+) (MNXM5; chebi:58349), C21H25N7O17P3, charge -3, SMILES NC(=O)C1=CC=C[N+]([C@@H]2O[C@H](COP(=O)([O-])OP(=O)([O-])OC[C@H]3O[C@@H](N4C=NC5=C4N=CN=C5N)[C@H](OP(=O)([O-])[O-])[C@@H]3O)[C@@H](O)[C@H]2O)=C1
- H2O (WATER; mnx:WATER), H2O, charge 0, SMILES [H]O[H]
- 4-nitrocatechol (MNXM1982; chebi:57730), C6H4NO4, charge -1, SMILES O=[N+]([O-])C1=CC=C([O-])C(O)=C1
- O2 (MNXM735438; chebi:15379), O2, charge 0, SMILES O=O
- NADPH (MNXM738702; chebi:57783), C21H26N7O17P3, charge -4, SMILES NC(=O)C1=CN([C@@H]2O[C@H](COP(=O)([O-])OP(=O)([O-])OC[C@H]3O[C@@H](N4C=NC5=C4N=CN=C5N)[C@H](OP(=O)([O-])[O-])[C@@H]3O)[C@@H](O)[C@H]2O)C=CC1
EC numbers: 1.14.13.166 (4-nitrocatechol 4-monooxygenase)

The same reaction in each source database:
- Rhea 34307: 4-nitrocatechol + NADPH + O2 = 2-hydroxy-1,4-benzoquinone + nitrite + NADP(+) + H2O
